Benzyl-6-hydroxy-2-cyclohexene-on-oyl (Homo sapiens): relations recorded in HumanCyc
These relations were computed from reaction records, so a cited paper may support only one of the underlying steps.

Benzyl-6-hydroxy-2-cyclohexene-on-oyl is used to produce benzyl alcohol.